# MEN1 (menin 1)

Organism: Homo sapiens
Source: CollecTRI2
Regulator class: candidate transcription cofactor
Content: signed links from curated resources and from text mining of abstracts (ExTRI2); counts in brackets are statements of an increase or a decrease

Activated targets (65):
- ADAMTS5 (ADAM metallopeptidase with thrombospondin type 1 motif 5): ExTRI2; PMID 35968938
- AHR (aryl hydrocarbon receptor): ExTRI2; PMID 36333801
- ALOX5 (arachidonate 5-lipoxygenase): ExTRI2; PMID 28803964
- AR (androgen receptor): ExTRI2; PMID 33323967, 34850609
- ASCL1 (achaete-scute family bHLH transcription factor 1): ExTRI2; PMID 28130400
- ATF4 (activating transcription factor 4): ExTRI2 (2 up, 0 down); PMID 33741715
- AXIN2 (axin 2): ExTRI2 (2 up, 0 down); PMID 19074834
- BCL2 (BCL2 apoptosis regulator): ExTRI2; PMID 34232981
- BRCA1 (BRCA1 DNA repair associated): ExTRI2, TRRUST (2 up, 0 down); PMID 23648481
- BRCA2 (BRCA2 DNA repair associated): ExTRI2; PMID 35171113
- CASP3 (caspase 3): ExTRI2 (2 up, 0 down); PMID 34878630, 30025403
- CASP8 (caspase 8): ExTRI2, TRRUST (14 up, 0 down); PMID 17766243, 16449969, 20616437, 34878630, 14688275
- CCND2 (cyclin D2): ExTRI2; PMID 30792230
- CDH1 (cadherin 1): ExTRI2; PMID 36527439, 34446068
- CDK5R1 (cyclin dependent kinase 5 regulatory subunit 1): ExTRI2; PMID 30021166
- CDKN1A (cyclin dependent kinase inhibitor 1A): ExTRI2 (5 up, 2 down); PMID 19608464, 34878630, 32646642, 21264250, 28991228, 22090276, 18775714
- CDKN1B (cyclin dependent kinase inhibitor 1B): ExTRI2, TRRUST, SIGNOR (16 up, 1 down); PMID 10523037, 15640349, 17927973, 16195383, 26279144, 17710155, 20663219, 16528608 and 11 more
- CDKN2A (cyclin dependent kinase inhibitor 2A): ExTRI2; PMID 31546150
- CDKN2C (cyclin dependent kinase inhibitor 2C): ExTRI2, TRRUST, SIGNOR (13 up, 2 down); PMID 10523037, 15640349, 16195383, 32646642, 16740708, 22037578, 26454216, 17184987 and 6 more
- DCTN6 (dynactin subunit 6): ExTRI2 (2 up, 1 down); PMID 26279144, 17710155, 26454216, 27038812, 24920291
- DROSHA (drosha ribonuclease III): ExTRI2; PMID 24563463
- EREG (epiregulin): ExTRI2; PMID 22322533
- ESR1 (estrogen receptor 1): ExTRI2 (5 up, 0 down); PMID 34561764, 35583188, 19847644, 22322533
- FBLN2 (fibulin 2): ExTRI2 (2 up, 0 down); PMID 17951404
- FLT3 (fms related receptor tyrosine kinase 3): ExTRI2 (4 up, 0 down); PMID 27535106, 32589720, 37520776
- FN1 (fibronectin 1): ExTRI2 (2 up, 0 down); PMID 36527439
- FOXC2 (forkhead box C2): ExTRI2; PMID 33861394
- GATA3 (GATA binding protein 3): ExTRI2, TRRUST (3 up, 0 down); PMID 20484083, 22039304, 28659357, 20956546, 34561764
- GCK (glucokinase): ExTRI2; PMID 24157940
- GRN (granulin precursor): ExTRI2; PMID 26495792
- HGF (hepatocyte growth factor): ExTRI2; PMID 35968938
- HNF4A (hepatocyte nuclear factor 4 alpha): ExTRI2 (3 up, 0 down); PMID 19074834
- HOXA9 (homeobox A9): ExTRI2, GOA (8 up, 2 down); PMID 16415155, 17183676, 29084774, 19228930, 19393316, 31497350, 23908472, 20093773
- IFNG (interferon gamma): ExTRI2; PMID 26059830
- IGF2BP2 (insulin like growth factor 2 mRNA binding protein 2): ExTRI2; PMID 25537453
- IL13 (interleukin 13): ExTRI2; PMID 28659357
- IL4 (interleukin 4): ExTRI2; PMID 28659357
- JUN (Jun proto-oncogene, AP-1 transcription factor subunit): ExTRI2 (2 up, 0 down); PMID 15256779, 16930585
- KMT2A (lysine methyltransferase 2A): ExTRI2; PMID 17455252, 29672864
- KRAS (KRas proto-oncogene, GTPase): ExTRI2; PMID 25133424
- MEG3 (maternally expressed 3): ExTRI2; PMID 25565142
- MEIS1 (Meis homeobox 1): ExTRI2 (5 up, 0 down); PMID 37103568, 17671196, 29084774, 34582559, 23908472, 38174649, 32589720
- MIR26A1 (microRNA 26a-1): ExTRI2 (2 up, 0 down); PMID 22409234
- MYC (MYC proto-oncogene, bHLH transcription factor): ExTRI2 (5 up, 3 down); PMID 25132853, 35583188, 34850609, 26925584, 23928057, 34446068, 36333801
- NCBP1 (nuclear cap binding protein subunit 1): ExTRI2; PMID 24563463
- NEUROD1 (neuronal differentiation 1): ExTRI2; PMID 19307926
- PDX1 (pancreatic and duodenal homeobox 1): ExTRI2; PMID 24157940
- POSTN (periostin): ExTRI2 (2 up, 0 down); PMID 17951404, 17125736
- PPARA (peroxisome proliferator activated receptor alpha): ExTRI2; PMID 22001208
- PTH (parathyroid hormone): ExTRI2 (2 up, 1 down); PMID 20175455, 15026366, 17024155
- RAD51 (RAD51 recombinase): ExTRI2, TRRUST (2 up, 0 down); PMID 23648481
- RAD51AP1 (RAD51 associated protein 1): ExTRI2, TRRUST (2 up, 0 down); PMID 23648481
- RARA (retinoic acid receptor alpha): ExTRI2; PMID 21833538
- RB1 (RB transcriptional corepressor 1): ExTRI2; PMID 21191183
- RPL10 (ribosomal protein L10): ExTRI2; PMID 19307926
- SLC2A2 (solute carrier family 2 member 2): ExTRI2; PMID 24157940
- SMAD7 (SMAD family member 7): ExTRI2; PMID 30099020
- SNAI1 (snail family transcriptional repressor 1): ExTRI2; PMID 36527439
- SPP1 (secreted phosphoprotein 1): ExTRI2; PMID 35628193
- TAT (tyrosine aminotransferase): ExTRI2; PMID 28178646
- TFF1 (trefoil factor 1): ExTRI2 (2 up, 0 down); PMID 16651450, 17024155
- TP53 (tumor protein p53): ExTRI2 (2 up, 0 down); PMID 34878630
- VCAN (versican): ExTRI2 (2 up, 0 down); PMID 17951404
- VDR (vitamin D receptor): ExTRI2 (2 up, 0 down); PMID 19729047, 21726266
- WT1 (WT1 transcription factor): ExTRI2; PMID 21378168

Repressed targets (89):
- JUND (JunD proto-oncogene, AP-1 transcription factor subunit): ExTRI2, TRRUST (2 up, 16 down); PMID 22327296, 16264271, 10500243, 11032020, 14559791, 15126560, 15563473, 12412775 and 8 more
- MNX1 (motor neuron and pancreas homeobox 1): ExTRI2; PMID 24425879, 23419452
- SREBF1 (sterol regulatory element binding transcription factor 1): ExTRI2 (0 up, 2 down); PMID 25962847, 35182330
- TBX21 (T-box transcription factor 21): ExTRI2; PMID 27798149
- GLP1R (glucagon like peptide 1 receptor): ExTRI2 (1 up, 4 down); PMID 28270438, 29335487
- RPS6KB1 (ribosomal protein S6 kinase B1): ExTRI2; PMID 35583188
- CEBPA (CCAAT enhancer binding protein alpha): ExTRI2; PMID 23349306, 31546150
- SMAD3 (SMAD family member 3): ExTRI2; PMID 30099020
- NR4A1 (nuclear receptor subfamily 4 group A member 1): ExTRI2; PMID 16264271
- PPARGC1A (PPARG coactivator 1 alpha): ExTRI2; PMID 21693693
- INS (insulin): ExTRI2 (0 up, 3 down); PMID 12021209, 30792230
- SMAD2 (SMAD family member 2): ExTRI2; PMID 30099020
- PTN (pleiotrophin): ExTRI2 (1 up, 5 down); PMID 35179814, 19749796, 20639902
- IGFBP1 (insulin like growth factor binding protein 1): ExTRI2; PMID 21693693
- SMAD1 (SMAD family member 1): ExTRI2; PMID 22409234
- INHBB (inhibin subunit beta B): ExTRI2; PMID 28215965
- GLI1 (GLI family zinc finger 1): ExTRI2 (0 up, 4 down); PMID 23928057, 32859041
- GIP (gastric inhibitory polypeptide): ExTRI2 (0 up, 4 down); PMID 23208416
- PPARG (peroxisome proliferator activated receptor gamma): ExTRI2 (1 up, 1 down); PMID 19596783, 35182330, 36654999
- CD44 (CD44 molecule (IN blood group)): ExTRI2 (0 up, 2 down); PMID 33323967
- SOX2 (SRY-box transcription factor 2): ExTRI2; PMID 34199594
- ELK1 (ETS transcription factor ELK1): ExTRI2; PMID 12226747
- IRS2 (insulin receptor substrate 2): ExTRI2 (0 up, 4 down); PMID 25594065, 24563463
- MKI67 (marker of proliferation Ki-67): ExTRI2 (0 up, 2 down); PMID 28270438, 27151693
- CTNNB1 (catenin beta 1): ExTRI2 (0 up, 3 down); PMID 28782520, 34446068
- PTPRZ1 (protein tyrosine phosphatase receptor type Z1): ExTRI2; PMID 20639902
- PVALB (parvalbumin): ExTRI2 (0 up, 3 down); PMID 38044302
- AKT1 (AKT serine/threonine kinase 1): ExTRI2 (1 up, 5 down); PMID 21693693, 21127195, 30285764
- EZH2 (enhancer of zeste 2 polycomb repressive complex 2 subunit): ExTRI2 (2 up, 1 down); PMID 23349306
- PTHLH (parathyroid hormone like hormone): ExTRI2; PMID 22016823
- FOS (Fos proto-oncogene, AP-1 transcription factor subunit): ExTRI2; PMID 12226747
- PAX2 (paired box 2): ExTRI2 (0 up, 3 down); PMID 21378168
- ACTA2 (actin alpha 2, smooth muscle): ExTRI2 (2 up, 2 down); PMID 35968938, 36527439, 30099020
- LCN2 (lipocalin 2): ExTRI2; PMID 37733875
- NPM1 (nucleophosmin 1): ExTRI2; PMID 34131281, 27535106
- IRF1 (interferon regulatory factor 1): ExTRI2 (1 up, 1 down); PMID 22240255, 20825659
- GAS1 (growth arrest specific 1): ExTRI2 (0 up, 3 down); PMID 23580576, 32859041
- DNMT1 (DNA methyltransferase 1): ExTRI2 (0 up, 6 down); PMID 8265831, 26871472, 7208521, 30190513
- MAFA (MAF bZIP transcription factor A): ExTRI2 (2 up, 1 down); PMID 24157940
- FASN (fatty acid synthase): ExTRI2 (0 up, 2 down); PMID 25962847, 25034529
- GATA6 (GATA binding protein 6): ExTRI2 (0 up, 2 down); PMID 19058182
- CXCL10 (C-X-C motif chemokine ligand 10): ExTRI2; PMID 24205083, 28106886
- ABCA1 (ATP binding cassette subfamily A member 1): ExTRI2 (0 up, 2 down); PMID 37627154
- CREB1 (cAMP responsive element binding protein 1): ExTRI2 (1 up, 1 down); PMID 28270438, 29496634
- GAD2 (glutamate decarboxylase 2): ExTRI2; PMID 24905306
- EIF4EBP1 (eukaryotic translation initiation factor 4E binding protein 1): ExTRI2; PMID 35583188
- PRLR (prolactin receptor): ExTRI2 (0 up, 2 down); PMID 12459032
- PEG10 (paternally expressed 10): ExTRI2 (1 up, 1 down); PMID 29142068
- FOXA2 (forkhead box A2): ExTRI2; PMID 21468568, 28188614
- NR1H3 (nuclear receptor subfamily 1 group H member 3): ExTRI2 (0 up, 2 down); PMID 25962847
- RUNX2 (RUNX family transcription factor 2): ExTRI2 (2 up, 2 down); PMID 21264795, 15150273, 16001330, 17125736
- BGLAP (bone gamma-carboxyglutamate protein): ExTRI2 (1 up, 1 down); PMID 12649288, 15150273
- RBBP5 (RB binding protein 5, histone lysine methyltransferase complex subunit): ExTRI2 (0 up, 3 down); PMID 7208521, 26871472, 8265831
- CDKN2B (cyclin dependent kinase inhibitor 2B): ExTRI2 (1 up, 1 down); PMID 22090276, 17803708
- CCNB2 (cyclin B2): ExTRI2 (0 up, 8 down); PMID 20404349, 22193451
- IL6 (interleukin 6): ExTRI2; PMID 25088994
- CSF1R (colony stimulating factor 1 receptor): ExTRI2 (0 up, 2 down); PMID 19058182
- RELA (RELA proto-oncogene, NF-kB subunit): ExTRI2; PMID 30025403
- YAP1 (Yes1 associated transcriptional regulator): ExTRI2 (1 up, 1 down); PMID 24101467, 33670622
- MET (MET proto-oncogene, receptor tyrosine kinase): ExTRI2; PMID 32384260, 9627069
- FOXO1 (forkhead box O1): ExTRI2 (5 up, 2 down); PMID 30629029, 28270438
- PCNA (proliferating cell nuclear antigen): ExTRI2; PMID 15126560
- ABCG1 (ATP binding cassette subfamily G member 1): ExTRI2 (0 up, 2 down); PMID 37627154
- HAVCR1 (hepatitis A virus cellular receptor 1): ExTRI2; PMID 37733875
- SERPINB2 (serpin family B member 2): ExTRI2; PMID 12105855
- IGFBP2 (insulin like growth factor binding protein 2): ExTRI2 (0 up, 6 down); PMID 15044367, 16449969, 22016823
- CDK4 (cyclin dependent kinase 4): ExTRI2; PMID 24531709
- GAST (gastrin): ExTRI2, TRRUST (2 up, 14 down); PMID 21852362, 18755809, 22766853, 37078545, 28859856, 37492626, 35835391
- PRL (prolactin): ExTRI2, TRRUST (1 up, 7 down); PMID 17024155, 12459032, 16001330, 15031321, 26229531
- GCG (glucagon): ExTRI2; PMID 27432891
- GSK3B (glycogen synthase kinase 3 beta): ExTRI2; PMID 24425879
- MAFB (MAF bZIP transcription factor B): ExTRI2; PMID 22120711
- ACACA (acetyl-CoA carboxylase alpha): ExTRI2; PMID 35182330
- CEBPB (CCAAT enhancer binding protein beta): ExTRI2; PMID 31546150
- CCND1 (cyclin D1): ExTRI2 (1 up, 2 down); PMID 18590796, 12960363
- PRDM1 (PR/SET domain 1): ExTRI2; PMID 27798149
- SKP2 (S-phase kinase associated protein 2): ExTRI2 (2 up, 1 down); PMID 30877106, 32879052
- IGF2 (insulin like growth factor 2): ExTRI2 (3 up, 2 down); PMID 29413895, 22016823, 17125736, 17158767
- MMP9 (matrix metallopeptidase 9): ExTRI2; PMID 11971760
- ITGAM (integrin subunit alpha M): ExTRI2; PMID 34582559
- MME (membrane metalloendopeptidase): ExTRI2 (0 up, 2 down); PMID 27872097
- INSR (insulin receptor): ExTRI2 (0 up, 2 down); PMID 21693693, 24563463
- INSM1 (INSM transcriptional repressor 1): ExTRI2; PMID 34352404
- DLK1 (delta like non-canonical Notch ligand 1): ExTRI2 (1 up, 1 down); PMID 22666422, 15126560
- IL1B (interleukin 1 beta): ExTRI2; PMID 30220511
- VEGFA (vascular endothelial growth factor A): ExTRI2 (1 up, 1 down); PMID 19208834, 30025403
- SCD (stearoyl-CoA desaturase): ExTRI2; PMID 25962847, 36604142
- PBK (PDZ binding kinase): ExTRI2 (0 up, 2 down); PMID 33821572
- TERT (telomerase reverse transcriptase): TRRUST, GOA (0 up, 2 down); PMID 18754863, 12837246

Targets with no sign in the literature, given a positive sign by the database's default rules (49):
- AIP (AHR interacting HSP90 co-chaperone): ExTRI2; PMID 8089159
- BACH2 (BACH transcriptional regulator 2): ExTRI2; PMID 24694524
- BMI1 (BMI1 proto-oncogene, polycomb ring finger): ExTRI2; PMID 34446068
- BTC (betacellulin): ExTRI2; PMID 17125736
- CAPN1 (calpain 1): ExTRI2; PMID 9205112
- CCL2 (C-C motif chemokine ligand 2): ExTRI2; PMID 25817234
- CDKN3 (cyclin dependent kinase inhibitor 3): ExTRI2; PMID 19522825, 15640349
- CHGA (chromogranin A): ExTRI2; PMID 10674843
- CHRNA4 (cholinergic receptor nicotinic alpha 4 subunit): ExTRI2; PMID 27538741
- CHRNA7 (cholinergic receptor nicotinic alpha 7 subunit): ExTRI2; PMID 28496137
- DHODH (dihydroorotate dehydrogenase (quinone)): ExTRI2; PMID 35169281
- DLL1 (delta like canonical Notch ligand 1): ExTRI2; PMID 15126560
- DLX3 (distal-less homeobox 3): ExTRI2; PMID 24930734
- ERBB3 (erb-b2 receptor tyrosine kinase 3): ExTRI2; PMID 27347164
- EYA1 (EYA transcriptional coactivator and phosphatase 1): ExTRI2; PMID 23908472
- FAU (FAU ubiquitin like and ribosomal protein S30 fusion): ExTRI2; PMID 9205112
- FKBP2 (FKBP prolyl isomerase 2): ExTRI2; PMID 7535744
- FOXA1 (forkhead box A1): ExTRI2; PMID 17125736
- FOXM1 (forkhead box M1): ExTRI2; PMID 30792230
- GADD45A (growth arrest and DNA damage inducible alpha): ExTRI2; PMID 21264250
- GBX2 (gastrulation brain homeobox 2): ExTRI2; PMID 23579270
- HIF1A (hypoxia inducible factor 1 subunit alpha): ExTRI2; PMID 34446068
- HMGA2 (high mobility group AT-hook 2): ExTRI2; PMID 25594065
- HOXC8 (homeobox C8): ExTRI2; PMID 14992727, 17050672
- KDR (kinase insert domain receptor): ExTRI2; PMID 17125736
- KITLG (KIT ligand): ExTRI2; PMID 17125736
- MECOM (MDS1 and EVI1 complex locus): ExTRI2; PMID 23908472
- MSX2 (msh homeobox 2): ExTRI2; PMID 17125736
- NANOG (Nanog homeobox): ExTRI2; PMID 34199594
- NFATC1 (nuclear factor of activated T cells 1): ExTRI2; PMID 17125736
- NKX2-2 (NK2 homeobox 2): ExTRI2; PMID 21468568
- NOL3 (nucleolar protein 3): ExTRI2; PMID 26709830
- OVCA2 (OVCA2 serine hydrolase domain containing): ExTRI2; PMID 19528440
- PHGDH (phosphoglycerate dehydrogenase): ExTRI2; PMID 29672864
- PLCB3 (phospholipase C beta 3): ExTRI2; PMID 7587389
- POU1F1 (POU class 1 homeobox 1): ExTRI2; PMID 15031321
- POU5F1 (POU class 5 homeobox 1): ExTRI2; PMID 34199594
- PTCH1 (patched 1): ExTRI2; PMID 23928057
- PTX3 (pentraxin 3): ExTRI2; PMID 35194044
- RHOXF1 (Rhox homeobox family member 1): ExTRI2; PMID 17455252
- SF1 (splicing factor 1): ExTRI2; PMID 9205112
- SLC29A2 (solute carrier family 29 member 2): ExTRI2; PMID 9192854
- SMARCC1 (SWI/SNF related BAF chromatin remodeling complex subunit C1): ExTRI2; PMID 19528440
- SOX17 (SRY-box transcription factor 17): ExTRI2; PMID 21468568
- SOX4 (SRY-box transcription factor 4): ExTRI2; PMID 21468568, 17125736
- SRSF6 (serine and arginine rich splicing factor 6): ExTRI2; PMID 19528440
- TGFB1 (transforming growth factor beta 1): ExTRI2; PMID 28602220
- TMED7 (transmembrane p24 trafficking protein 7): ExTRI2; PMID 22037578
- TWIST1 (twist family bHLH transcription factor 1): ExTRI2; PMID 34446068
